Organism: Homo sapiens
Source: UniProt family, family

Members (26):
1. GSX1, GSX2, HOXA1, HOXA2, HOXA3, HOXA4, HOXA5, HOXA6, HOXA7, HOXB1, HOXB2, HOXB3, HOXB4, HOXB5, HOXB6, HOXB7, HOXB8, HOXC4, HOXC5, HOXC6, HOXC8, HOXD1, HOXD3, HOXD4, HOXD8, PDX1

Category: Antp homeobox